MNXR95725: Alcohol dehydrogenase reverse rxn acetaldehyde ethanol

Reaction: NADH + H(+) + acetaldehyde = ethanol + NAD(+)
Mass and charge balanced.
Compounds:
- NADH (MNXM10; chebi:57945), C21H27N7O14P2, charge -2, SMILES NC(=O)C1=CN([C@@H]2O[C@H](COP(=O)([O-])OP(=O)([O-])OC[C@H]3O[C@@H](N4C=NC5=C4N=CN=C5N)[C@H](O)[C@@H]3O)[C@@H](O)[C@H]2O)C=CC1
- H(+) (MNXM1; mnx:PROTON), H, charge 1, SMILES [H+]
- acetaldehyde (MNXM75; chebi:15343), C2H4O, charge 0, SMILES CC=O
- ethanol (MNXM1108092; chebi:16236), C2H6O, charge 0, SMILES CCO
- NAD(+) (MNXM8; chebi:57540), C21H26N7O14P2, charge -1, SMILES NC(=O)C1=CC=C[N+]([C@@H]2O[C@H](COP(=O)([O-])OP(=O)([O-])OC[C@H]3O[C@@H](N4C=NC5=C4N=CN=C5N)[C@H](O)[C@@H]3O)[C@@H](O)[C@H]2O)=C1
EC numbers: 1.1.1.1 (alcohol dehydrogenase); 1.1.1.184 (carbonyl reductase (NADPH)); 1.1.1.244 (methanol dehydrogenase); 1.1.1.284 (S-(hydroxymethyl)glutathione dehydrogenase); 1.1.1.71 (alcohol dehydrogenase [NAD(P)(+)])

The same reaction in each source database:
- BiGG ALCD2ir (Alcohol dehydrogenase reverse rxn acetaldehyde ethanol): Ethanol + Nicotinamide adenine dinucleotide = Acetaldehyde + H+ + Nicotinamide adenine dinucleotide - reduced
- BiGG ALCD2irm (Alcohol dehydrogenase reverse rxn acetaldehyde ethanol mitochondrial): Ethanol + Nicotinamide adenine dinucleotide = Acetaldehyde + H+ + Nicotinamide adenine dinucleotide - reduced
- BiGG ALCD2x (Alcohol dehydrogenase (ethanol)): Acetaldehyde + H+ + Nicotinamide adenine dinucleotide - reduced = Ethanol + Nicotinamide adenine dinucleotide
- KEGG R00754 (ethanol:NAD+ oxidoreductase): Ethanol + NAD+ <=> Acetaldehyde + NADH + H+
- MetaCyc ALCOHOL-DEHYDROG-RXN: ethanol + NAD+ <=> acetaldehyde + NADH + H+
- Rhea 25290: ethanol + NAD(+) = acetaldehyde + NADH + H(+)
- SABIO-RK 597: NAD+ + Ethanol = NADH + H+ + Acetaldehyde
- ModelSEED rxn00543 (ethanol:NAD+ oxidoreductase; Alcohol dehydrogenase 1; Alcohol dehydrogenase 3; Ethanol:NAD+ oxidoreductase; R00754; alcohol dehydrogenase (ethanol); alcohol dehydrogenase, reverse rxn (acetaldehyde -> ethanol); ethanol dehydroganase): NAD + Ethanol = NADH + H+ + Acetaldehyde
- ModelSEED rxn27700 (ALCOHOL-DEHYDROG-RXN.d; Alcohol dehydrogenase 1; Alcohol dehydrogenase 3; Ethanol:NAD+ oxidoreductase; alcohol dehydrogenase (ethanol); alcohol dehydrogenase, reverse rxn (acetaldehyde -> ethanol); ethanol dehydroganase; ethanol:NAD+ oxidoreductase): NAD + Ethanol = NADH + H+ + Acetaldehyde
- ModelSEED rxn30083 (ALCOHOL-DEHYDROG-RXN.m; Alcohol dehydrogenase 1; Alcohol dehydrogenase 3; Ethanol:NAD+ oxidoreductase; alcohol dehydrogenase (ethanol); alcohol dehydrogenase, reverse rxn (acetaldehyde -> ethanol); ethanol dehydroganase; ethanol:NAD+ oxidoreductase): NAD + Ethanol = NADH + H+ + Acetaldehyde
- ModelSEED rxn38033 (ALCOHOL-DEHYDROG-RXN.e; Alcohol dehydrogenase 1; Alcohol dehydrogenase 3; Ethanol:NAD+ oxidoreductase; alcohol dehydrogenase (ethanol); alcohol dehydrogenase, reverse rxn (acetaldehyde -> ethanol); ethanol dehydroganase; ethanol:NAD+ oxidoreductase): NAD + Ethanol = NADH + H+ + Acetaldehyde
- ModelSEED rxn38034 (ALCOHOL-DEHYDROG-RXN.n; Alcohol dehydrogenase 1; Alcohol dehydrogenase 3; Ethanol:NAD+ oxidoreductase; alcohol dehydrogenase (ethanol); alcohol dehydrogenase, reverse rxn (acetaldehyde -> ethanol); ethanol dehydroganase; ethanol:NAD+ oxidoreductase): NAD + Ethanol = NADH + H+ + Acetaldehyde
- VMH ALCD2if: Nicotinamide adenine dinucleotide + Ethanol => h + Nicotinamide adenine dinucleotide - reduced + Acetaldehyde
- VMH ALCD2x: Nicotinamide adenine dinucleotide + Ethanol => h + Nicotinamide adenine dinucleotide - reduced + Acetaldehyde
